Pak4
Mus musculus, iPTMnet

Note: the organism is that of the substrates

Substrates (phosphorylation sites) (1):
- Pak4 (p21 (RAC1) activated kinase 4): S476 (SIGNOR); S476 (UniProt); PMID 11668177, 15345747
